CXXC5
Organism: Homo sapiens
Identifier: Q7LFL8
Protein name: CXXC-type zinc finger protein 5

Regulation collected from pathway and interaction resources:
1. AR (Androgen receptor) regulates transcription of CXXC5 [HTRIdb; PMID 20610535]
2. ESR1 (Estrogen receptor) regulates transcription of CXXC5 [ENCODE-proximal, HTRIdb, PAZAR, ReMap, DoRothEA confidence B; PMID 18414489]
3. FOXP3 (Forkhead box protein P3) regulates transcription of CXXC5 [HTRIdb; PMID 20554955]
4. WT1 (Wilms tumor protein) induces transcription of CXXC5 [ExTRI, TRRUST, DoRothEA confidence D; PMID 20220130]
5. Binding partners, no direction known: SKIL [HPRD, SPIKE; PMID 15231748]; SMAD3 [HPRD, SPIKE; PMID 15231748, 16189514]; SMAD5 [HPRD, SPIKE; PMID 15231748, 16189514]; SMAD7 [HPRD, SPIKE; PMID 15231748]; SMAD9 [HPRD, SPIKE; PMID 15231748, 16189514]

Intercellular roles and location: intracellular